Organism: Pseudomonas aeruginosa PAO1
Source: PAMDB

## Proteins
Thiazole synthase (thiG, PA0381); 1-deoxy-D-xylulose-5-phosphate synthase (dxs, PA4044); Cysteine desulfurase (iscS, PA3814)

## Metabolites
L-cysteine; L-alanine; AMP; ATP; diphosphate; D-glyceraldehyde+3-phosphate; pyruvate; CO2; 1-deoxy-D-xylulose+5-phosphate; H2O; oxygen; glycine; 2-iminoacetate; hydrogen+peroxide; H+; 2-%5b(2R,5Z)-(2-carboxy-4-methylthiazol-5(2H)-ylidene%5dethyl+phosphate; 2-(2-carboxy-4-methylthiazol-5-yl)ethyl+phosphate

Pathway: thiazole biosynthesis II (Bacillus) (PWY-6891)